# RLN2
Type: protein
Organism: Homo sapiens
Identifier: P04090
Protein name: Prorelaxin H2

Targets:
RLN2 up-regulates RXFP1 by binding. PMID 11809971
RLN2 up-regulates RXFP2 by binding. PMID 11809971